L-2-amino-4-methoxy-trans-3-butenoic acid biosynthetic gene cluster from Pseudomonas aeruginosa PAO1 (MIBiG BGC0001871)

Organism: Pseudomonas aeruginosa PAO1 (NCBI taxon 208964)
Biosynthetic class: NRPS, Type I
Locus: AE004091.2, positions 2532659-2545669
Annotation: completeness unknown, quality questionable, entry retired (Duplicate of BGC0000287).

Compounds
- L-2-amino-4-methoxy-trans-3-butenoic acid

References: PMID 29633497

See also: BGC0000287